an alpha-D-mannosylinositol-1-phospho-N-(2-hydroxyacyl)-4R-hydroxysphingoid base + a 1,2-diacyl-sn-glycero-3-phospho-(1D-myo-inositol) = an inositol-1-phospho-D-mannosyl-alpha-1->6-inositol-1-phospho-N-(2-hydroxyacyl)-4R-hydroxysphingoid base + a 1,2-diacyl-sn-glycerol
Rhea reaction RHEA:66288

Left side:
- an alpha-D-mannosylinositol-1-phospho-N-(2-hydroxyacyl)-4R-hydroxysphingoid base [mannosyl-α-1→6-inositol-1-phospho-N-(2-hydroxyacyl)-phytoceramide(1−)]: CHEBI:167046; formula C18H31NO18PR2, charge -1; SMILES [1*][C@@H](O)[C@@H](O)[C@H](COP(=O)([O-])O[C@@H]1[C@H](O)[C@H](O)[C@@H](O)[C@H](O)[C@H]1O[C@H]1O[C@H](CO)[C@@H](O)[C@H](O)[C@@H]1O)NC(=O)C([2*])O
- a 1,2-diacyl-sn-glycero-3-phospho-(1D-myo-inositol) [1-phosphatidyl-1D-myo-inositol(1−)]: CHEBI:57880; formula C11H16O13PR2, charge -1; SMILES *C(=O)OC[C@H](COP(=O)([O-])O[C@@H]1[C@H](O)[C@H](O)[C@@H](O)[C@H](O)[C@H]1O)OC(*)=O
Right side:
- an inositol-1-phospho-D-mannosyl-alpha-1->6-inositol-1-phospho-N-(2-hydroxyacyl)-4R-hydroxysphingoid base [inositol phosphomannosyl-α-1→6-inositol-1-phospho-N-(2-hydroxyacyl)-phytoceramide(2−)]: CHEBI:167049; formula C24H41NO26P2R2, charge -2; SMILES *C(O)C(=O)N[C@@H](COP(=O)([O-])O[C@@H]1[C@H](O)[C@H](O)[C@@H](O)[C@H](O)[C@H]1O[C@H]1O[C@H](COP(=O)([O-])O[C@@H]2[C@H](O)[C@H](O)[C@@H](O)[C@H](O)[C@H]2O)[C@@H](O)[C@H](O)[C@@H]1O)[C@H](O)[C@@H](*)O
- a 1,2-diacyl-sn-glycerol [1,2-diacyl-sn-glycerol]: CHEBI:17815; formula C5H6O5R2, charge 0; SMILES [1*]C(=O)OC[C@H](CO)OC([2*])=O
Reaction SMILES (left to right): [1*][C@@H](O)[C@@H](O)[C@H](COP(=O)([O-])O[C@@H]1[C@H](O)[C@H](O)[C@@H](O)[C@H](O)[C@H]1O[C@H]1O[C@H](CO)[C@@H](O)[C@H](O)[C@@H]1O)NC(=O)C([2*])O.*C(=O)OC[C@H](COP(=O)([O-])O[C@@H]1[C@H](O)[C@H](O)[C@@H](O)[C@H](O)[C@H]1O)OC(*)=O>>*C(O)C(=O)N[C@@H](COP(=O)([O-])O[C@@H]1[C@H](O)[C@H](O)[C@@H](O)[C@H](O)[C@H]1O[C@H]1O[C@H](COP(=O)([O-])O[C@@H]2[C@H](O)[C@H](O)[C@@H](O)[C@H](O)[C@H]2O)[C@@H](O)[C@H](O)[C@@H]1O)[C@H](O)[C@@H](*)O.[1*]C(=O)OC[C@H](CO)OC([2*])=O
Status: approved, chemically balanced.
Specific form of: a mannosylinositol-1-phospho-N-(2-hydroxyacyl)-4R-hydroxysphingoid base + a 1,2-diacyl-sn-glycero-3-phospho-(1D-myo-inositol) = an inositol phosphomannosylnositol-1-phospho-N-(2-hydroxyacyl)-4R-hydroxysphingoid base + a 1,2-diacyl-sn-glycerol (RHEA:55608)
General form of 1 reaction(s):
- an alpha-D-mannosyl-(1<->6)-1D-myo-inositol-1-phospho-N-(2-hydroxy-very-long-chain fatty acyl)-(R)-4-hydroxysphingoid base + a 1,2-diacyl-sn-glycero-3-phospho-(1D-myo-inositol) = an alpha-D-mannosyl-6-(1D-myo-inositol phospho)-(1<->6)-1D-myo-inositol-1-phospho-N-(2-hydroxy-very-long-chain fatty acyl)-(R)-4-hydroxysphingoid base + a 1,2-diacyl-sn-glycerol (RHEA:64600)

Literature: PMID:9368028
